Beta-carotene biosynthesis in Sporisorium reilianum (strain SRZ2) (Maize head smut fungus)

Class: Carotenoid biosynthesis

Member: Bifunctional lycopene cyclase/phytoene synthase, gene sr13176, UniProt E6ZZ11, EC 5.5.1.19, 2.5.1.32
  all-trans-lycopene = gamma-carotene [RHEA:32219]
  gamma-carotene = all-trans-beta-carotene [RHEA:32239]
  2 (2E,6E,10E)-geranylgeranyl diphosphate => 15-cis-phytoene + 2 diphosphate [RHEA:34475]
  2 (2E,6E,10E)-geranylgeranyl diphosphate => (1R,2R,3R)-prephytoene diphosphate + diphosphate [RHEA:22296]
  (1R,2R,3R)-prephytoene diphosphate => 15-cis-phytoene + diphosphate [RHEA:34479]
  Location: Membrane; Multi-pass membrane protein
  Function: Bifunctional enzyme that catalyzes the reactions from geranylgeranyl diphosphate to phytoene (phytoene synthase) and lycopene to beta-carotene via the intermediate gamma-carotene (lycopene cyclase).
  Evidence for the pathway: by similarity
